Text mining of the figure suggests these Homo sapiens genes: MTOR, RICTOR, MLST8

Caption: Schematics of the mTORC1 and mTORC2. (A) showing various domains, phosphorylation sites, and molecular weights in key components of mTORC1. (B) showing various domains, phosphorylation sites, and molecular weights in key components of mTORC2.
Paper: Exploring the mTOR Signalling Pathway and Its Inhibitory Scope in Cancer. Suhail Ahmad Mir, et al. Pharmaceuticals (Basel). 2023 Jul;16(7):1004. PMC10384750, F2
Pathway figure: Exploring the mTOR Signalling Pathway and Its Inhibitory Scope in Cancer
